Reaction: H2O + Glu-p-nitroanilide <-> Glutamate + 4-Nitroaniline (SABIO-RK)

Aspergillus oryzae: Aminopeptidases (EC 3.4.11), lap2 (Q2ULM2). Source: A non-specific aminopeptidase from Aspergillus (PMID 10899618).
  H2O + Glu-p-nitroanilide => 4-Nitroaniline + Glutamate; recombinant; pH 7.5, 21 °C; kcat 0.1333 s^-1, kcat/Km(Glu-p-nitroanilide) 88.33 M^-1 s^-1, Km(Glu-p-nitroanilide) 0.0015 M
Sus scrofa: glutamyl aminopeptidase (EC 3.4.11.7), ENPEP (Q95334). Source: Discovery of novel non- competitive inhibitors of mammalian neutral M1 aminopeptidase (APN) (PMID 28964831).
  Glu-p-nitroanilide + H2O => Glutamate + 4-Nitroaniline; tissue kidney; inhibited by 2-(7H-Benzo[c]fluoren-7-ylidenmethyl)fluoranthene; concentration(Enzyme) 1 mg/ml, IC50(2-(7H-Benzo[c]fluoren-7-ylidenmethyl)fluoranthene) 3.88e-06 ± 1.1e-07 M
  H2O + Glu-p-nitroanilide => Glutamate + 4-Nitroaniline; tissue kidney; inhibited by 2-[(1-Cyano-3-phenanthryl)methyl]phenanthrene-1-carbonitrile; concentration(Enzyme) 1 mg/ml, IC50(2-[(1-Cyano-3-phenanthryl)methyl]phenanthrene-1-carbonitrile) 1.82e-06 ± 1.1e-07 M
  H2O + Glu-p-nitroanilide => Glutamate + 4-Nitroaniline; tissue kidney; inhibited by N1-[[2-(4-Chlorobenzoyl)hydrazino](tetrahydro-1H-pyrrol-1-yl)methylidene]-4-[5-(2-thienyl)-3-(trifluoromethyl)-1H-pyrazol-1-yl]benzene-1-sulfonamide; IC50(N1-[[2-(4-Chlorobenzoyl)hydrazino](tetrahydro-1H-pyrrol-1-yl)methylidene]-4-[5-(2-thienyl)-3-(trifluoromethyl)-1H-pyrazol-1-yl]benzene-1-sulfonamide) 4.74e-06 ± 1e-07 M, concentration(Enzyme) 1 mg/ml